Sco-GEM: Vitamins and Cofactor Biosynthesis
Organism: Streptomyces coelicolor A3(2)
11 reactions and 7 genes.
The model file names no subsystems; reactions are grouped by the subsystem or pathway that their identifiers have in BiGG, VMH, KEGG or MetaCyc, so a group may be only a fragment of its pathway.

1. adenosylcobinamide-phosphate synthase, EC 6.3.1.10
   adenosyl-cobyric acid + 1-Aminopropan-2-ol + ATP => Adenosyl cobinamide + ADP + H+ + Phosphate  (cytoplasm)
   Genes: cobD [SCO1847]

2. adenosylcobinamide-phosphate synthase, EC 6.3.1.10
   adenosyl-cobyric acid + D-1-Aminopropan-2-ol O-phosphate + ATP => Adenosyl cobinamide phosphate + ADP + H+ + Phosphate  (cytoplasm)
   Genes: cobD [SCO1847]

3. cobalt-precorrin-8X methylmutase, EC 5.4.99.60
   cobalt-precorrin 8 <=> Cobyrinic acid  (cytoplasm)
   Genes: cobH [SCO3282]

4. Cob(II)yrinate a,c-diamide synthase (glutamine-hydrolysing), EC 6.3.5.11
   2 ATP + Cobyrinic acid + 2 L-Glutamine + H2O => 2 ADP + Cob(II)yrinate a,c diamide + 2 L-Glutamate + H+ + Diphosphate  (cytoplasm)
   Genes: cobB [SCO1852]

5. cob(II)yrinic acid a,c-diamide reductase
   2 Cob(II)yrinate a,c diamide + NADH => 2 Cob(I)yrinate a,c diamide + H+ + NAD+  (cytoplasm)

6. 1,4-dihydroxy-6-naphthoate synthase
   Cyclic de-hypoxanthine futalosine => 1,4-Dihydroxy-6-naphthoate + D-Glyceraldehyde  (cytoplasm)
   Genes: SCD12A.09c [SCO4326]

7. futalosine hydrolase, EC 3.2.2.26
   futalosine + H2O => de-Hypoxanthine futalosine + Hypoxanthine  (cytoplasm)
   Genes: SCD12A.10c [SCO4327]

8. hydroxymethylpyrimidine kinase (CTP), EC 2.7.1.49
   4-Amino-5-hydroxymethyl-2-methylpyrimidine + CTP => 4-Amino-2-methyl-5-phosphomethylpyrimidine + CDP + H+  (cytoplasm)
   Genes: SC7A1.07 [SCO5563]

9. hydroxymethylpyrimidine kinase (UTP), EC 2.7.1.49
   4-Amino-5-hydroxymethyl-2-methylpyrimidine + UTP => 4-Amino-2-methyl-5-phosphomethylpyrimidine + H+ + UDP  (cytoplasm)
   Genes: SC7A1.07 [SCO5563]

10. hydroxymethylpyrimidine kinase (GTP), EC 2.7.1.49
   4-Amino-5-hydroxymethyl-2-methylpyrimidine + GTP => 4-Amino-2-methyl-5-phosphomethylpyrimidine + GDP + H+  (cytoplasm)
   Genes: SC7A1.07 [SCO5563]

11. sirohydrochlorin cobaltochelatase, EC 4.99.1.3
   Co2+ + dihydrosirohydrochlorin => cobalt-precorrin 2 + 3 H+  (cytoplasm)
   Genes: SCI39.05 [SCO1858]